# C1y-C5x:*-*:C1y+C2x+O1a-C1y+C2x+O5x
KEGG reaction class RC00206 (atom-type changes at the reaction centre, the different atoms and the matched atoms)

[Substrate-product pairs]
  Shikimate / 3-Dehydroshikimate
  (-)-trans-Isopiperitenol / (-)-Isopiperitenone
  Morphine / Morphinone
  Codeinone / Codeine
  Paxilline / beta-Paxitriol
  Valienone 7-phosphate / 1-epi-Valienol 7-phosphate
  Valienone 7-phosphate / Valienol 7-phosphate
  11alpha-Hydroxy-beta-amyrin / 11-Oxo-beta-amyrin
  13-Desoxypaxilline / beta-PC-M6

[Reactions]
  Shikimate + NADP+ <=> 3-Dehydroshikimate + NADPH + H+ (R02413)
  Shikimate + PQQ <=> 3-Dehydroshikimate + PQQH2 (R02415)
  (-)-trans-Isopiperitenol + NAD+ <=> (-)-Isopiperitenone + NADH + H+ (R03261)
  Morphine + NAD+ <=> Morphinone + NADH + H+ (R03591)
  Morphine + NADP+ <=> Morphinone + NADPH + H+ (R03592)
  Codeine + NADP+ <=> Codeinone + NADPH + H+ (R05124)
  Shikimate + NAD+ <=> 3-Dehydroshikimate + NADH + H+ (R06847)
  11alpha-Hydroxy-beta-amyrin + [Reduced NADPH---hemoprotein reductase] + Oxygen <=> 11-Oxo-beta-amyrin + 2 H2O + [Oxidized NADPH---hemoprotein reductase] (R09816)
  beta-PC-M6 + Oxygen + NADPH + H+ <=> 13-Desoxypaxilline + NADP+ + 2 H2O (R10358)
  beta-Paxitriol <=> Paxilline (R10410)
  Valienone 7-phosphate <=> 1-epi-Valienol 7-phosphate (R11235)
  Valienone 7-phosphate <=> Valienol 7-phosphate (R11498)

[Pathways]
  Phenylalanine, tyrosine and tryptophan biosynthesis (rn00400)
  Indole diterpene alkaloid biosynthesis (rn00403)
  Acarbose and validamycin biosynthesis (rn00525)
  Monoterpenoid biosynthesis (rn00902)
  Isoquinoline alkaloid biosynthesis (rn00950)
  Metabolic pathways (rn01100)
  Biosynthesis of secondary metabolites (rn01110)
  Biosynthesis of amino acids (rn01230)

[Orthologs]
  shikimate dehydrogenase [EC:1.1.1.25] (K00014)
  morphine 6-dehydrogenase [EC:1.1.1.218] (K03378)
  quinate dehydrogenase (quinone) [EC:1.1.5.8] (K05358)
  quinate/shikimate dehydrogenase [EC:1.1.1.282] (K05887)
  codeinone reductase [EC:1.1.1.247] (K13394)
  pentafunctional AROM polypeptide [EC:4.2.3.4 4.2.1.10 1.1.1.25 2.7.1.71 2.5.1.19] (K13830)
  3-dehydroquinate dehydratase / shikimate dehydrogenase [EC:4.2.1.10 1.1.1.25] (K13832)
  isopiperitenol dehydrogenase [EC:1.1.1.223] (K15090)
  beta-amyrin 11-oxidase [EC:1.14.14.152] (K17875)
  cytochrome P450 monooxygenase [EC:1.14.13.-] (K18388)
  quinate/shikimate dehydrogenase (NAD+) [EC:1.1.1.24] (K25901)
